Reaction: (R)-2-hydroxyglutarate (MNXM1094088) + A (MNXM35) = AH2 (MNXM1105763) + 2-oxoglutarate (MNXM1368744)
Not balanced or not checked.
Compounds:
- (R)-2-hydroxyglutarate (MNXM1094088; chebi:15801), C5H6O5, charge -2, SMILES O=C([O-])CC[C@@H](O)C(=O)[O-]
- A (MNXM35; chebi:13193), H4*, charge 0, SMILES [H][*]([H])([H])[H]
- AH2 (MNXM1105763; chebi:17499), H4*, charge 0, SMILES [H][*]([H])([H])[H]
- 2-oxoglutarate (MNXM1368744; chebi:16810), C5H4O5, charge -2, SMILES O=C([O-])CCC(=O)C(=O)[O-]

The same reaction in each source database:
- Rhea: (R)-2-hydroxyglutarate + A = 2-oxoglutarate + AH2

Names: D-2-hydroxyglutarate dehydrogenase
EC numbers: 1.1.99.39 (D-2-hydroxyglutarate dehydrogenase)
Source identifiers: Rhea 38295
MetaNetX MNXR190342
